# High-throughput cluster 36
Organism: Saccharomyces cerevisiae S288C
Source: YHTP2008, clusters from affinity purification and mass spectrometry

Subunits:
1. GLE2
2. NIC96
3. NSP1
4. NUP116
5. NUP159
6. NUP49
7. NUP57
8. NUP82

Related known complex: NSP1-NUP82 complex; Nuclear pore complex (NPC); NSP1 complex 